Organism: Homo sapiens
Source: PhosphoSitePlus regulatory sites

Modified sites with a known effect (1):
- T135 phosphorylation: DWLMRSFtCPSCMEP | domain zf-RING_2 | function: protein degradation; molecular association, regulation | process: transcription, altered | protein binding: 14-3-3 gamma (induced) | PMID 16123141

Protein: RNF11 (ring finger protein 11)
Protein type: EC 6.3.2.-; Ligase; UBIQUITIN LIGASE; Ubiquitin conjugating system; Ubiquitin ligase
UniProt: Q9Y3C5
